Tetrahydrofolate interconversion in Onion yellows phytoplasma (strain OY-M)

Class: One-carbon metabolism

Member: Serine hydroxymethyltransferase, gene glyA (PAM_181), UniProt Q6YR37, EC 2.1.2.1
  (6R)-5,10-methylene-5,6,7,8-tetrahydrofolate + glycine + H2O = (6S)-5,6,7,8-tetrahydrofolate + L-serine [RHEA:15481]
  Cofactors: pyridoxal 5'-phosphate
  Location: Cytoplasm
  Function: Catalyzes the reversible interconversion of serine and glycine with tetrahydrofolate (THF) serving as the one-carbon carrier. This reaction serves as the major source of one-carbon groups required for the biosynthesis of purines, thymidylate, methionine, and other important biomolecules. Also exhibits THF-independent aldolase activity toward beta-hydroxyamino acids, producing glycine and aldehydes, via a retro-aldol mechanism.
  Evidence for the pathway: by sequence model
